Curated chemical-gene interactions, Comparative Toxicogenomics Database
Organism: Homo sapiens

Interactions in context:
- the compound promotes the reaction [Quercetin inhibits the reaction [Paraquat results in increased expression of BAX mRNA]] (PMID 32527420)
- the compound promotes the reaction [Quercetin inhibits the reaction [Paraquat results in decreased expression of BCL2 mRNA]] (PMID 32527420)
- LDLR protein affects the uptake of the compound analog (PMID 12107554)

Effects on cell and tissue processes:
- the compound promotes the reaction [Quercetin inhibits the reaction [Paraquat results in increased lipid oxidation]], in Lymphocytes (PMID 32527420)
- the compound promotes the reaction [Quercetin inhibits the reaction [[Paraquat results in increased lipid oxidation] which results in increased abundance of Thiobarbituric Acid Reactive Substances]], in Lymphocytes (PMID 32527420)
- the compound promotes the reaction [Quercetin inhibits the reaction [Paraquat results in decreased lysosomal membrane organization]], in Lymphocytes (PMID 32527420)
- the compound promotes the reaction [Quercetin inhibits the reaction [Paraquat results in increased negative regulation of mitochondrial membrane potential]], in Lymphocytes (PMID 32527420)
- the compound promotes the reaction [Quercetin inhibits the reaction [Paraquat results in increased positive regulation of cell death]], in Lymphocytes (PMID 32527420)
- the compound promotes the reaction [Quercetin inhibits the reaction [Paraquat results in increased positive regulation of reactive oxygen species biosynthetic process]], in Lymphocytes (PMID 32527420)

Compound: Emulsions (MeSH D004655)
